Sugar Alcohol Biosynthesis (MetaCyc pathway class)

ModelSEED biochemistry holds 64 reactions in this class.

Broader classes: Sugar Derivative Biosynthesis; Secondary Metabolite Biosynthesis

Narrower classes: Cyclitol Biosynthesis; Phytate Biosynthesis; Pinitol Biosynthesis; Sorbitol Biosynthesis

Pathways whose reactions all fall in this class (26):
- 1D-myo-inositol hexakisphosphate biosynthesis I (from Ins(1,4,5)P3) (5 reactions)
- 1D-myo-inositol hexakisphosphate biosynthesis II (mammalian) (5 reactions)
- 1D-myo-inositol hexakisphosphate biosynthesis III (Spirodela polyrrhiza) (8 reactions)
- 1D-myo-inositol hexakisphosphate biosynthesis IV (Dictyostelium) (8 reactions)
- 1D-myo-inositol hexakisphosphate biosynthesis V (from Ins(1,3,4)P3) (5 reactions)
- 3-phosphoinositide biosynthesis (9 reactions)
- D-gluconate degradation (1 reactions)
- D-mannose degradation (1 reactions)
- D-myo-inositol (1,3,4)-trisphosphate biosynthesis (3 reactions)
- D-myo-inositol (1,4,5)-trisphosphate biosynthesis (6 reactions)
- D-myo-inositol (1,4,5)-trisphosphate degradation (3 reactions)
- D-myo-inositol (1,4,5,6)-tetrakisphosphate biosynthesis (4 reactions)
- D-myo-inositol (3,4,5,6)-tetrakisphosphate biosynthesis (4 reactions)
- D-myo-inositol-5-phosphate metabolism (4 reactions)
- D-sorbitol biosynthesis I (3 reactions)
- galactosylcyclitol biosynthesis (4 reactions)
- inositol diphosphates biosynthesis (9 reactions)
- mannitol biosynthesis (1 reactions)
- myo-inositol biosynthesis (3 reactions)
- phosphatidylinositol biosynthesis II (eukaryotes) (2 reactions)
- pinitol biosynthesis I (3 reactions)
- pinitol biosynthesis II (4 reactions)
- sorbitol biosynthesis II (3 reactions)
- superpathway of 1D-myo-inositol hexakisphosphate biosynthesis (plants) (8 reactions)
- superpathway of D-myo-inositol (1,4,5)-trisphosphate metabolism (6 reactions)
- superpathway of inositol phosphate compounds (31 reactions)